Caption: Schematic representation of convergent pathways of neuroprotection generalized for growth factors secreted by mesenchymal stem cells and synthetic antioxidants. Black arrows—physiological pathways; Red arrows—pathological pathways (wider arrow-hyperactivation); Red lighting—oxygen glucose deprivation (OGD); Red bars—inhibitory effect. ARE, antioxidant response element; gp130, glycoprotein 130; HSE, hypoxia response element; IL-6, interleukin 6; Mab, monoclonal antibody; P, Phosphorylated; ROS, radical oxygen species; TF, transcription factor; VEGF, vascular endothelial growth factor.
Paper: Neuroprotective Effects of Bioactive Compounds and MAPK Pathway Modulation in “Ischemia”—Stressed PC12 Pheochromocytoma Cells. Adi Lahiani, et al. Brain Sci. 2018 Feb;8(2):32. PMC5836051, F1
Pathway figure: Convergent pathways of neuroprotection generalized for growth factors secreted by mesenchymal stem cells and synthetic antioxidants
